macrosphelide A
Mus musculus, Comparative Toxicogenomics Database, MeSH C097798

Effects on cell and tissue processes:
- macrosphelide A inhibits the reaction [[Lipopolysaccharides results in increased nitrite transport] which results in increased secretion of Nitrites], in Microglia, Cell Line, Transformed (PMID 37777167)
